# Streptomycin Action Pathway (New) (SMP0124562, PW126043)

Organism: Homo sapiens
Category: Metabolite Pathway / Drug Action

## Summary
Streptomycin is an antibiotic that treats multi-drug-resistant bacterial strains. It is in the aminoglycosides family and it is derived from Streptomyces griseus which was the first effective antibiotic against Mycobacterium tuberculosis. It is now largely a second-line option due to the development of resistance and toxicity. Streptomycin goes through 3 phases in order to infiltrate the bacterial cell and inhibit protein synthesis: the first phase is the binding of polycationic drug to the negatively charged bacterial cell membrane which increases membrane permeability. The second phase is the entry of aminoglycoside through oxygen-dependent active transport into the cell where it then travels and binds to the 16rRNA and 30S ribosomal subunit. The final phase is the inhibition of protein synthesis and the accumulation of Streptomycin in the cell which further exacerbates its inhibition of protein synthesis, elongation, and ribosome recycling. It is mainly used in combination with other antibiotics. It is commonly administered via intramuscular injection or intravenously and is eliminated in the urine 24 hours after its administration into the body. Some caution must be taken with streptomycin as overdose can lead to nephrotoxicity and ototoxicity.

## Compounds and other labels in the diagram
Acceptor; Bacterial Ribosome; Peptide; Protein; Ribosome; Streptomycin

## References
PMID 31082149, PMID 29126136, PMID 32310346, PMID 27386243, PMID 30447062, PMID 6794444, PMID 2426712, PMID 4577795, PMID 343106, PMID 27506599